CD 2608
Homo sapiens, Comparative Toxicogenomics Database, MeSH C104000

Interactions in context:
- CD 2608 promotes the reaction [Tretinoin results in increased expression of ABCG2 mRNA] (PMID 20562004)
